Relations of Homo sapiens progesterone in HumanCyc, through Pathway Commons
The pairs below are inferred automatically from reactions and complexes. Any citations are for those, not for the pair itself.

progesterone is produced from (20S)-20-hydroxypregn-4-en-3-one.
progesterone is used to produce 11-deoxycorticosterone [PMID 3038528, 3487786, 16541276, 18381579, 18381580]; 17alpha-hydroxyprogesterone [PMID 7893148, 10406467].